NF-Y (NF-Y (trimer) transcription factor)
Signalling relations curated in SPIKE. Organism: Homo sapiens.
NF-Ya, NF-Yb, NF-Yc

Complex with members: NFYA, NFYB, NFYC
Upstream: MYC inhibits (-) NF-Y by physical interaction, acting on NFYA [Izumi 2001, PMID 11282029]
Upstream: CycA-Cdk2 activates (+) NF-Y by phosphorylation, acting on NFYA [Chae 2004, PMID 15064732]
Downstream: NF-Y activates (+) DDIT3 by transcription regulation. See also Ubeda, M & Habener, F 2000. 28:4987-4997 [Ceribelli 2006, PMID 16721047]
Downstream: NF-Y activates (+) CALR by transcription regulation. See also: Yoshida, H et al. 2000. 20: 6755-6767 [Ceribelli 2006, PMID 16721047]
Downstream: NF-Y activates (+) HERPUD1 by transcription regulation. See also: Kokamw, k et al. 2001. 276: 9199-9205 [Ceribelli 2006, PMID 16721047]
Downstream: NF-Y activates (+) GADD45A by transcription regulation [Hirose 2003, PMID 14586402]
Downstream: NF-Y activates (+) TIMP2 by transcription regulation [Zhong 2000, PMID 10764764]
Downstream: NF-Y activates (+) CDC25B by transcription regulation. See also: Korner, k et al 2001. 276: 9662-9669 [Park 2007, PMID 17289878]
Downstream: NF-Y activates (+) CCNA2 by transcription regulation. See also: Blanchard J-M. 2000. 60:1179-1184 [Park 2007, PMID 17289878]
Downstream: NF-Y activates (+) CDC25A by transcription regulation [Park 2007, PMID 17289878]
Downstream: NF-Y activates (+) PCNA by transcription regulation. See also Alder et al 1992. 20:1769-75. [Park 2007, PMID 17289878]
Downstream: NF-Y activates (+) PDGFRB by transcription regulation. See also Park et al. 2007. 13:858 [Izumi 2001, PMID 11282029]
Downstream: NF-Y activates (+) PLK1 by transcription regulation [Park 2007, PMID 17289878]
Downstream: NF-Y activates (+) CCNB1 by transcription regulation [Lindqvist 2009, PMID 19364923]
Downstream: NF-Y activates (+) CDC25C by transcription regulation [Imbriano 2005, PMID 15831478]
Downstream: NF-Y activates (+) CCNB2 by transcription regulation [Imbriano 2005, PMID 15831478]
Downstream: NF-Y activates (+) CDK1 by transcription regulation [Manni I 2000, PMID 11096075]
Downstream: NF-Y activates (+) E2F1 by transcription regulation [Hu 2000, PMID 10660616]
Downstream: NF-Y activates (+) TOP2A by transcription regulation [Coustry 2001, PMID 11514576] [Hu 2002, PMID 12149265] [Hu 2000, PMID 10660616]
Downstream: NF-Y inhibits (-) CCNB1 by transcription regulation
Downstream: NF-Y inhibits (-) GHR by transcription regulation [Gowri 2003, PMID 12529387]
Downstream: NF-Y activates (+) OGG1 by transcription regulation [Lee 2004, PMID 14688259]
Downstream: NF-Y activates (+) ABCB1 by transcription regulation [Jin 1998, PMID 9632821]
Downstream: NF-Y activates (+) TARBP2 by transcription regulation [Bannwarth 2006, PMID 16343534]
Downstream: NF-Y inhibits (-) PTPN6 by transcription regulation [Xu 2001, PMID 11376946]
Downstream: NF-Y activates (+) CD34 by transcription regulation [Radomska 1999, PMID 10572091]
Downstream: NF-Y activates (+) ACTB by transcription regulation [Danilition 1991, PMID 1762920]
Downstream: NF-Y activates (+) HOXB4 by transcription regulation [Zhu 2003, PMID 12791656]
Downstream: NF-Y activates (+) SEPTIN7 by transcription regulation [Testa 2005, PMID 15647281]
Downstream: NF-Y activates (+) TAX1BP3 by transcription regulation [Testa 2005, PMID 15647281]
Downstream: NF-Y activates (+) EMX2 by transcription regulation [Testa 2005, PMID 15647281]
Downstream: NF-Y activates (+) SHOX2 by transcription regulation [Testa 2005, PMID 15647281]
Downstream: NF-Y activates (+) TIMP3 by transcription regulation [Testa 2005, PMID 15647281]
Downstream: NF-Y activates (+) BET1 by transcription regulation [Testa 2005, PMID 15647281]
Downstream: NF-Y activates (+) MTAP by transcription regulation [Testa 2005, PMID 15647281]
Downstream: NF-Y activates (+) CDCA3 by transcription regulation [Yoshida 2005, PMID 15733861]
Downstream: NF-Y inhibits (-) CDC25C by transcription regulation
Downstream: NF-Y inhibits (-) CDK1 by transcription regulation [Manni I 2000, PMID 11096075]
Downstream: NF-Y inhibits (-) CCNB2 by transcription regulation
Interacts with: EP300 [PMID 10075648]